MNXR199793: reaction in the MetaNetX namespace

Reaction: S-adenosyl-L-homocysteine + H(+) + spinosyn D = S-adenosyl-L-methionine + spinosyn A
Mass and charge balanced.
Compounds:
- S-adenosyl-L-homocysteine (MNXM1102167; chebi:57856), C14H20N6O5S, charge 0, SMILES NC1=NC=NC2=C1N=CN2[C@@H]1O[C@H](CSCC[C@H]([NH3+])C(=O)[O-])[C@@H](O)[C@H]1O
- H(+) (MNXM1; mnx:PROTON), H, charge 1, SMILES [H+]
- spinosyn D (MNXM82598; chebi:9232), C42H67NO10, charge 0, SMILES CC[C@H]1CCC[C@H](O[C@H]2CC[C@H](N(C)C)[C@@H](C)O2)[C@@H](C)C(=O)C2=C[C@@H]3[C@@H](C=C(C)[C@@H]4C[C@@H](O[C@@H]5O[C@@H](C)[C@H](OC)[C@@H](OC)[C@H]5OC)C[C@@H]34)[C@@H]2CC(=O)O1
- S-adenosyl-L-methionine (MNXM1363767; chebi:59789), C15H23N6O5S, charge 1, SMILES C[S+](CC[C@H]([NH3+])C(=O)[O-])C[C@H]1O[C@@H](N2C=NC3=C2N=CN=C3N)[C@H](O)[C@@H]1O
- spinosyn A (MNXM82596; chebi:9230), C41H65NO10, charge 0, SMILES CC[C@H]1CCC[C@H](O[C@H]2CC[C@H](N(C)C)[C@@H](C)O2)[C@@H](C)C(=O)C2=C[C@@H]3[C@@H](C=C[C@@H]4C[C@@H](O[C@@H]5O[C@@H](C)[C@H](OC)[C@@H](OC)[C@H]5OC)C[C@@H]34)[C@@H]2CC(=O)O1
EC numbers: 2.1.1

The same reaction in each source database:
- MetaCyc RXN-23102: S-adenosyl-L-methionine + spinosyn A => spinosyn D + S-adenosyl-L-homocysteine + H+
